MNXR137348: Peroxisomal 2,4-dienoyl-CoA reductase SPS19

Reaction: trans-2,4-C18-CoA + NADPH = trans-2-C18-CoA + NADP(+)
Not balanced or not checked.
Compounds:
- trans-2,4-C18-CoA (MNXM13071; seedM:cpd16867)
- NADPH (MNXM738702; chebi:57783), C21H26N7O17P3, charge -4, SMILES NC(=O)C1=CN([C@@H]2O[C@H](COP(=O)([O-])OP(=O)([O-])OC[C@H]3O[C@@H](N4C=NC5=C4N=CN=C5N)[C@H](OP(=O)([O-])[O-])[C@@H]3O)[C@@H](O)[C@H]2O)C=CC1
- trans-2-C18-CoA (MNXM5957; seedM:cpd16836)
- NADP(+) (MNXM5; chebi:58349), C21H25N7O17P3, charge -3, SMILES NC(=O)C1=CC=C[N+]([C@@H]2O[C@H](COP(=O)([O-])OP(=O)([O-])OC[C@H]3O[C@@H](N4C=NC5=C4N=CN=C5N)[C@H](OP(=O)([O-])[O-])[C@@H]3O)[C@@H](O)[C@H]2O)=C1

The same reaction in each source database:
- ModelSEED rxn13091 (Peroxisomal 2,4-dienoyl-CoA reductase SPS19; 2,4-dienoyl-CoA reductase SPS19; SPS19_5): NADPH + H+ + trans-2,4-C18-CoA = NADP + trans-2-C18-CoA
